MNXR203128: reaction in the MetaNetX namespace

Reaction: nitrite + NADP(+) + pentaerythritol dinitrate = pentaerythritol trinitrate + NADPH
Mass and charge balanced.
Compounds:
- nitrite (MNXM107; chebi:16301), NO2, charge -1, SMILES O=N[O-]
- NADP(+) (MNXM5; chebi:58349), C21H25N7O17P3, charge -3, SMILES NC(=O)C1=CC=C[N+]([C@@H]2O[C@H](COP(=O)([O-])OP(=O)([O-])OC[C@H]3O[C@@H](N4C=NC5=C4N=CN=C5N)[C@H](OP(=O)([O-])[O-])[C@@H]3O)[C@@H](O)[C@H]2O)=C1
- pentaerythritol dinitrate (MNXM73161; chebi:25877), C5H10N2O8, charge 0, SMILES O=[N+]([O-])OCC(CO)(CO)CO[N+](=O)[O-]
- pentaerythritol trinitrate (MNXM73264; chebi:135114), C5H9N3O10, charge 0, SMILES O=[N+]([O-])OCC(CO)(CO[N+](=O)[O-])CO[N+](=O)[O-]
- NADPH (MNXM738702; chebi:57783), C21H26N7O17P3, charge -4, SMILES NC(=O)C1=CN([C@@H]2O[C@H](COP(=O)([O-])OP(=O)([O-])OC[C@H]3O[C@@H](N4C=NC5=C4N=CN=C5N)[C@H](OP(=O)([O-])[O-])[C@@H]3O)[C@@H](O)[C@H]2O)C=CC1

The same reaction in each source database:
- Rhea 80167: pentaerythritol trinitrate + NADPH = pentaerythritol dinitrate + nitrite + NADP(+)
